MNXR112993: (-)-vetispiradiene,[reduced NADPH---hemoprotein reductase]:oxygen 2alpha-oxidoreductase

Reaction: solavetivol (MNXM1371477) + [Oxidized NADPH---hemoprotein reductase] (MNXM729103) + H2O (WATER) = [Reduced NADPH---hemoprotein reductase] (MNXM728239) + (-)-vetispiradiene (MNXM730755) + O2 (MNXM735438)
Not balanced or not checked.
Compounds:
- solavetivol (MNXM1371477; chebi:61307), C15H24O, charge 0, SMILES C=C(C)[C@@H]1CC[C@@]2(C1)C(C)=C[C@@H](O)C[C@H]2C
- [Oxidized NADPH---hemoprotein reductase] (MNXM729103; keggC:C03161)
- H2O (WATER; mnx:WATER), H2O, charge 0, SMILES [H]O[H]
- [Reduced NADPH---hemoprotein reductase] (MNXM728239; keggC:C03024)
- (-)-vetispiradiene (MNXM730755; chebi:46971), C15H24, charge 0, SMILES C=C(C)[C@@H]1CC[C@@]2(C1)C(C)=CCC[C@H]2C
- O2 (MNXM735438; chebi:15379), O2, charge 0, SMILES O=O
EC numbers: 1.14.14.151 (premnaspirodiene oxygenase)

The same reaction in each source database:
- KEGG R09576 ((-)-vetispiradiene,[reduced NADPH---hemoprotein reductase]:oxygen 2alpha-oxidoreductase): Vetispiradiene + [Reduced NADPH---hemoprotein reductase] + Oxygen <=> Solavetivol + [Oxidized NADPH---hemoprotein reductase] + H2O
